GMP biosynthesis in Clostridium kluyveri (strain NBRC 12016)

Class: Purine metabolism

Sub-pathway: GMP from XMP (L-Gln route)
Step 1 of 1: GMP synthase [glutamine-hydrolyzing], gene guaA (CKR_0411), UniProt B9DYY7, EC 6.3.5.2
  XMP + L-glutamine + ATP + H2O = GMP + L-glutamate + AMP + diphosphate + 2 H(+) [RHEA:11680]
  Evidence for the pathway: by sequence model
